Porphyrin and Chrophyll metabolism in an organism that the file does not name
Subsystem of OptFlux repository model iWV1314, a genome-scale metabolic model of an organism that the file does not name. It holds 21 reactions and 19 genes.

- coproporphyrinogen III_C36H44N4O8 [mitochondria] + oxygen [mitochondria] -> 2 H2O_H2O [mitochondria] + 2 CO2_CO2 [mitochondria] + protoporphyrinogen_C34H40N4O4 [cytosol]. Coproporphyrinogen III oxidase (EC 1.3.3.3), encoded by AO090012000998.
- oxygen [mitochondria] + protoporphyrinogen_C34H40N4O4 [cytosol] -> H2O_H2O [mitochondria] + protoporphyrin_C34H34N4O4 [mitochondria]. Protoporphyrinogen oxidase (EC 1.3.3.4), encoded by AO090001000500.
- protoporphyrin_C34H34N4O4 -> heme b_C34H32FeN4O4 in the mitochondria. Ferrochelatase (EC 4.99.1.1), encoded by AO090701000682.
- heme b_C34H32FeN4O4 -> heme o_C49H58FeN4O5 in the mitochondria. Heme A farnesyltransferase (EC 2.5.1.-), encoded by AO090023000725.
- heme o_C49H58FeN4O5 -> heme a_C49H56FeN4O6 in the mitochondria. cytochrome oxidase assembly factor COX15, encoded by AO090003000180.
- apocytochrome C + heme b_C34H32FeN4O4 -> cytochrome c in the mitochondria. Cytochrome c1 heme lyase (EC 4.4.1.17), encoded by AO090206000030.
- apocytochrome C + heme b_C34H32FeN4O4 -> cytochrome c in the mitochondria. Cytochrome c1 heme lyase (EC 4.4.1.17), encoded by AO090023000863.
- oxygen [mitochondria] + protoporphyrinogen_C34H40N4O4 [cytosol] -> H2O_H2O [mitochondria] + protoporphyrin_C34H34N4O4 [mitochondria]. Protoporphyrinogen oxidase (EC 1.3.3.4), encoded by AO090012000855.
- glycine_C2H5NO2 + succinyl-CoA_C25H40N7O19P3S -> coenzyme A_C21H36N7O16P3S + CO2_CO2 + 5-aminolevulinate_C5H9NO3 in the mitochondria. 5-aminolevulinic acid synthase (EC 2.3.1.37), encoded by AO090009000630.
- L-glutamyl-tRNA(Glu) + NADPH_C21H30N7O17P3 -> transfer RNA + (S)-4-amino-5-oxopentanoic acid_C5H9NO3 + NADP(+)_C21H28N7O17P3 in the cytosol. Glutamyl-tRNA reductase (EC 1.2.1.70), no gene assigned.
- (S)-4-amino-5-oxopentanoic acid_C5H9NO3 -> 5-aminolevulinate_C5H9NO3 in the cytosol. Glutamate-1-semialdehyde 2,1-aminomutase (EC 5.4.3.8), encoded by AO090020000375.
- 2 5-aminolevulinate_C5H9NO3 -> H2O_H2O + porphobilinogen_C10H14N2O4 in the cytosol. Porphobilinogen synthase (EC 4.2.1.24), encoded by AO090005001652.
- H2O_H2O + 4 porphobilinogen_C10H14N2O4 -> 4 NH3_H3N + hydroxymethylbilane_C40H46N4O17 in the cytosol. Hydroxymethylbilane synthase (EC 2.5.1.61), encoded by AO090012000205.
- hydroxymethylbilane_C40H46N4O17 -> H2O_H2O + uroporphyrinogen III_C40H44N4O16 in the cytosol. Uroporphyrinogen-III synthase (EC 4.2.1.75), encoded by AO090003000401.
- H2O_H2O + 4 porphobilinogen_C10H14N2O4 -> 4 NH3_H3N + hydroxymethylbilane_C40H46N4O17 in the cytosol. Hydroxymethylbilane synthase (EC 2.5.1.61), encoded by AO090103000151.
- H2O_H2O + 4 porphobilinogen_C10H14N2O4 -> 4 NH3_H3N + hydroxymethylbilane_C40H46N4O17 in the cytosol. Hydroxymethylbilane synthase (EC 2.5.1.61), encoded by AO090120000294.
- uroporphyrinogen III_C40H44N4O16 -> coproporphyrinogen III_C36H44N4O8 + 4 CO2_CO2 in the cytosol. Uroporphyrinogen decarboxylase (EC 4.1.1.37), encoded by AO090003000803.
- uroporphyrinogen III_C40H44N4O16 + S-adenosyl-L-methionine_C15H22N6O5S -> precorrins + S-adenosyl-L-homocysteine_C14H20N6O5S in the cytosol. Uroporphyrin-III C-methyltransferase (EC 2.1.1.107), encoded by AO090020000339.
- precorrins + NAD(+)_C21H27N7O14P2 -> sirohydrochlorin_C42H46N4O16 + NADH_C21H29N7O14P2 in the cytosol. Precorrin-2 dehydrogenase (EC 1.3.1.76), encoded by AO090005000430.
- sirohydrochlorin_C42H46N4O16 -> siroheme in the cytosol. Precorrin-2 dehydrogenase (EC 4.99.1.4), encoded by AO090005000430.
- coproporphyrinogen III_C36H44N4O8 [mitochondria] + oxygen [mitochondria] -> 2 H2O_H2O [mitochondria] + 2 CO2_CO2 [mitochondria] + protoporphyrinogen_C34H40N4O4 [cytosol]. Coproporphyrinogen III oxidase (EC 1.3.3.3), encoded by ZY087286.